slc35b2 (ZFIN:ZDB-GENE-050213-1)
Organism: Danio rerio
Type: Gene Ontology causal activity model

Annotated activities:
- slc35b2 acts causally upstream of or within retinal ganglion cell axon guidance [PMID 9007260]
- slc35b2 acts causally upstream of or within skeletal system development [PMID 18654627]
- slc35b2 acts causally upstream of or within extracellular matrix organization [PMID 21506131]
- slc35b2 acts causally upstream of or within odontogenesis [PMID 22253766]
- slc35b2 acts causally upstream of or within cartilage development [PMID 21294126]
- slc35b2 acts causally upstream of or within ossification [PMID 22253766]
- slc35b2 acts causally upstream of or within glycosaminoglycan biosynthetic process [PMID 18654627]
- slc35b2 acts causally upstream of or within osteoblast differentiation [PMID 18654627]
- slc35b2 acts causally upstream of or within proteoglycan biosynthetic process [PMID 21294126]